OptFlux repository model iOD907: Pentose phosphate pathway and Purine metabolism
Organism: Kluyveromyces lactis NRRL Y-1140
2 reactions and 6 genes.

1. R01057 C3 (alpha-D-Ribose1-phosphate<=>D-Ribose5-phosphate) (01308), EC 5.4.2.2, 5.4.2.7
   C00620_alpha-D-Ribose 1-phosphate_C5H11O8P ⇌ C00117_D-Ribose 5-phosphate_C5H11O8P  (cytoplasmic)
   Genes: PGM2_KLULA_KLLA0B12694g or PGM3_KLULA_KLLA0D01573g

2. R01049 C3 (ATP+D-Ribose5-phosphate=>AMP+5-Phospho-alpha-D-ribose1-diphosphate) (00386), EC 2.7.6.1
   C00117_D-Ribose 5-phosphate_C5H11O8P + C00002 ATP → C00119_5-Phospho-alpha-D-ribose 1-diphosphate_C5H13O14P3 + C00020 AMP  (cytoplasmic)
   Genes: PRS3_KLULA_KLLA0F25718g or PRS5_KLULA_KLLA0C03916g or PRS2_KLULA_KLLA0E20373g or PRS1_KLULA_KLLA0B02783g